Subunit: PARD6G
Organism: Homo sapiens

Complexes listed under this subunit:
1. PAR-6-VE-cadherin complex, endothelial: CDH5, PARD6G, PARD6A [Compleat; PMID 17057644]